Curated chemical-gene interactions, Comparative Toxicogenomics Database
Organism: Homo sapiens

The compound results in increased cleavage of protein:
- CASP3, PARP1 (PMID 16900371)

The compound results in increased expression of protein:
- BAX (PMID 16900371)

The compound results in decreased expression of protein:
- BCL2 (PMID 16900371)

Interactions in context:
- the compound results in decreased expression of and results in decreased phosphorylation of MAPK1 protein (PMID 16900371)
- the compound results in decreased expression of and results in decreased phosphorylation of MAPK3 protein (PMID 16900371)

Effects on cell and tissue processes:
- the compound results in increased apoptotic DNA fragmentation, in HL-60 Cells (PMID 16900371)
- the compound results in decreased cell population proliferation, in T-Lymphocytes, Cell Line, Tumor (PMID 16900371)
- the compound results in decreased cell population proliferation, in Myeloid Cells, Cell Line, Tumor (PMID 16900371)
- the compound results in decreased cell population proliferation, in HL-60 Cells (PMID 16900371)
- the compound results in decreased cell population proliferation, in K562 Cells (PMID 16900371)
- the compound results in decreased regulation of mitochondrial membrane potential, in HL-60 Cells (PMID 16900371)
- the compound results in increased response to oxidative stress, in HL-60 Cells (PMID 16900371)

Compound: 4-(4-bromophenyl)-2,3-dihydro-N,3-bis(3,4,5-trimethoxyphenyl)-2-oxoidmi-dazole-1-carboxamide (MeSH C517487)
